Reaction: NADH + H+ + S-(3-Oxobutyl)-CoA <-> NAD+ + 3-Hydroxybutyl-CoA (SABIO-RK)
MetaNetX Reaction: MNXR132115

Sus scrofa: 3-hydroxyacyl-CoA dehydrogenase (EC 1.1.1.35), HADH (P00348). Source: S-(3-Oxobutyl)coenzyme A. Interactions with acetoacetyl coenzyme A utilizing enzymes (PMID 6120940).
  - H+ + NADH + S-(3-Oxobutyl)-CoA => NAD+ + 3-Hydroxybutyl-CoA; tissue heart; rate law Michaelis-Menten; pH 7.3, 25 °C; Km(S-(3-Oxobutyl)-CoA) 0.00095 ± 0.000103 M, concentration(NADH) 0.0005 M